MNXR171213: 1-carboxybiuret amidohydrolase

Reaction: NH4(+) + urea-1,3-dicarboxylate = 1-carboxybiuret + H2O
Mass and charge balanced.
Compounds:
- NH4(+) (MNXM729302; chebi:28938), H4N, charge 1, SMILES [H][N+]([H])([H])[H]
- urea-1,3-dicarboxylate (MNXM746892; chebi:142865), C3H2N2O5, charge -2, SMILES O=C([O-])NC(=O)NC(=O)[O-]
- 1-carboxybiuret (MNXM746891; chebi:142864), C3H4N3O4, charge -1, SMILES NC(=O)NC(=O)NC(=O)[O-]
- H2O (WATER; mnx:WATER), H2O, charge 0, SMILES [H]O[H]
EC numbers: 3.5.1.131 (1-carboxybiuret hydrolase)

The same reaction in each source database:
- KEGG R12333 (1-carboxybiuret amidohydrolase): 1-Carboxybiuret + H2O <=> Urea-1,3-dicarboxylate + Ammonia
- MetaCyc RXN-20063: 1-carboxybiuret + H2O => urea-1,3-dicarboxylate + ammonium
- Rhea 58900: 1-carboxybiuret + H2O = urea-1,3-dicarboxylate + NH4(+)
